Pathway figure: Schematic representation of the metabolic pathway of endothelial or neuronal production of nitric oxide (NO), which stimulates guanylyl cyclase (GC) promoting cGMP generation and relaxation of trabecular smooth muscle
Paper: Activation and potentiation of the NO/cGMP pathway by NG-hydroxyl-L-arginine in rabbit corpus cavernosum under normoxic and hypoxic conditions and ageing. Javier Angulo, et al. Br J Pharmacol. 2003 Jan;138(1):63-70. PMC1573653, F1

Caption: Schematic representation of the metabolic pathway of endothelial or neuronal production of nitric oxide (NO), which stimulates guanylyl cyclase (GC) promoting cGMP generation and relaxation of trabecular smooth muscle. The sites of action of the NO synthase (NOS) inhibitor (NG-nitro-L-arginine (L-NNA), the cytochrome P450 oxygenase (CYP) inhibitor, miconazole, and the GC inhibitor, ODQ, are shown.
